Relations of Homo sapiens GPR156 in Comparative Toxicogenomics Database, through Pathway Commons
Pathway Commons computed the links between genes from records about chemicals. Many just mean that two genes share a chemical or a treatment in the cited papers.

GPR156 is affected by 4,4'-sulfonyldiphenol [PMID 31601247]; N(alpha)-methyl-L-tryptophan [PMID 31054353]; S-(1,2-dichlorovinyl)-L-cysteine [PMID 35811015]; acrylamide [PMID 32763439]; aristolochic acid A [PMID 33212167]; benzo[a]pyrene [PMID 27901495]; benzo[e]pyrene [PMID 30157460]; bisphenol A [PMID 31601247]; lipopolysaccharide [PMID 35811015]; methapyrilene [PMID 30157460]; sodium arsenite [PMID 33939924]; testosterone [PMID 33359661].
GPR156 is in a complex with CAPRIN1.